GAD1 (glutamate decarboxylase 1 (brain, 67kDa))
Signalling relations curated in SPIKE. Organism: Homo sapiens.

- Interacts with: ABL1 [PMID 17474147]; HAAO (IP) [PMID 16189514]; GRB2 [PMID 17474147]; SLK [PMID 17474147]; FYN [PMID 17474147]; MTTP [PMID 17474147]; NCK1 [PMID 17474147]